Organism: Mus musculus
Source: miRTarBase
Content: experimentally tested microRNA to target interactions; genes are those of the organism named

Repressed targets with strong evidence (5):
- E2f3 (E2F transcription factor 3): Luciferase reporter assay, Microarray, qRT-PCR, Western blot (site GGGCUCUAAUGCCACACUCAGGGA, GGGCUCUAAUGCCACAGAGUCCCA); PMID 22968638
- F8 (coagulation factor VIII): Luciferase reporter assay, qRT-PCR, Western blotting (site AUAAAAUAAAGCAUUUAAUCAGGGC); PMID 32781510
- Siah2 (siah E3 ubiquitin protein ligase 2): Immunohistochemistry, Luciferase reporter assay, qRT-PCR (site GCUCUUGACAGAUCGCUCAGGGC); PMID 21247879
- Tnf (tumor necrosis factor): Immunohistochemistry, Luciferase reporter assay, qRT-PCR (site GAAAGGGGAUUAUGGCUCAGGGU); PMID 21247879
- Uvrag (UV radiation resistance associated gene): Luciferase reporter assay, qRT-PCR, Western blot; PMID 25946189

Weak evidence from HITS-CLIP, PMID 21258322 (8):
- Gm14137 (predicted gene 14137)
- Il1rn (interleukin 1 receptor antagonist)
- Dqx1 (DEAQ RNA-dependent ATPase)
- Lars2 (leucyl-tRNA synthetase, mitochondrial)
- Wdr25 (WD repeat domain 25)
- Stat1 (signal transducer and activator of transcription 1)
- Aph1c (aph1 homolog C, gamma secretase subunit)
- Jmy (junction-mediating and regulatory protein)

Weak evidence from HITS-CLIP, PMID 23142080 (1):
Hif1an

Weak evidence from HITS-CLIP, PMID 23597149 (1):
Madd

Weak evidence from HITS-CLIP, PMID 25083871 (7):
Antxr2 Foxk1 Mgat4a Mtf1 Snrnp40 Trim71 Tspan12

microRNA: mmu-miR-351-5p
